A drug group

[Class]
  Antineoplastic
  DG01918  Tyrosine kinase inhibitor
  DG01917  Receptor tyrosine kinase inhibitor

Name of this drug group: EGFR inhibitor
KEGG drug group DG03162

[Members]
  D01977  Gefitinib (JP19/USAN/INN)  <JP/US>
  Erlotinib
  D07907  Erlotinib (INN)
  D04023  Erlotinib hydrochloride (JAN/USAN)  <JP/US>
  Afatinib
  D09724  Afatinib (USAN/INN)
  D09733  Afatinib dimaleate (USAN); Afatinib maleate (JAN)  <JP/US>
  D10766  Osimertinib mesylate (USAN); Osimertinib mesilate (JAN)  <JP/US>
  D10858  Rociletinib (USAN/INN)
  Olmutinib
  D10859  Olmutinib (USAN/INN)
  D11115  Olmutinib hydrochloride (USAN)
  Dacomitinib
  D09883  Dacomitinib (INN)
  D10514  Dacomitinib (USAN); Dacomitinib hydrate (JAN)  <US>
  D11251  Icotinib
  Lazertinib
  D11980  Lazertinib (USAN/INN)
  D12245  Lazertinib mesylate (USAN); Lazertinib mesilate hydrate (JAN)  <JP/US>
  Aumolertinib
  D12258  Aumolertinib (USAN/INN)
  D12259  Aumolertinib mesylate (USAN)
  D13235  Mifanertinib (INN)
  D03455  Cetuximab (USAN/INN); Cetuximab (genetical recombination) (JAN)  <JP/US>
  D05350  Panitumumab (USAN/INN); Panitumumab (genetical recombination) (JAN)  <JP/US>
  D10018  Necitumumab (USAN/INN); Necitumumab (genetical recombination) (JAN)  <JP>
  D11894  Amivantamab (USAN/INN); Amivantamab (genetical recombination) (JAN)  <JP/US>
  D13229  Amivantamab (genetical recombination) and vorhyaluronidase alfa (genetical recombination)  <JP/US>
  D12457  Tuxobertinib (USAN/INN)
  D12506  Sunvozertinib (USAN/INN)
  D12730  Tigozertinib (USAN)
  D12859  Pebezertinib (USAN)
  D13062  Zipalertinib (JAN/USAN/INN)

[Comment]
  ATC code: L01EB
